FHL2-ACT complex

Organism: Homo sapiens

Subunits:
Four and a half LIM domains protein 2 (FHL2, UniProt Q14192). May function as a molecular transmitter linking various signaling pathways to transcriptional regulation. Negatively regulates the transcriptional repressor E4F1 and may function in cell growth. Inhibits the transcriptional activity of FOXO1 and its apoptotic function by enhancing the interaction of FOXO1 with SIRT1 and FOXO1 deacetylation.
Four and a half LIM domains protein 5 (FHL5, UniProt Q5TD97). May be involved in the regulation of spermatogenesis. Stimulates CREM transcriptional activity in a phosphorylation-independent manner.